KRT78: pathway-derived functional interactions
Reactome functional interaction network. Organism: Homo sapiens.

KRT78 is functionally linked, without direction, to [same complex, shared input] KRT10, KRT12, KRT13, KRT14, KRT15, KRT16, KRT17, KRT18, KRT19, KRT20, KRT23, KRT24, KRT25, KRT26, KRT27, KRT28, KRT31, KRT32, KRT33A, KRT33B, KRT34, KRT35, KRT36, KRT37, KRT38, KRT39, KRT40, KRT9.